OCRL (oculocerebrorenal syndrome of Lowe)
Signalling relations curated in SPIKE. Organism: Homo sapiens.

- Interacts with: RAB6A [PMID 16902405]; RAB1A [PMID 16902405]; RAB5A [PMID 16902405]; RAB14 [PMID 16902405]; CLTC [PMID 16902405]; RAB8A [PMID 16902405]